MNXR187852: reaction in the MetaNetX namespace

Reaction: BFP (MNXM1101110) + hn (MNXM162292) = Excited-blue-fluorescent-proteins (MNXM1101150)
Not balanced or not checked.

The same reaction in each source database:
- ModelSEED rxn48193: Excited-blue-fluorescent-proteins = hn + BFP
